Pathway figure: T regulatory cells as a potential therapeutic target in psychosis? Current challenges and future perspectives
Paper: T regulatory cells as a potential therapeutic target in psychosis? Current challenges and future perspectives. Fabiana Corsi-Zuelli, et al. Brain Behav Immun Health. 2021 Nov;17:100330. PMC7611834, F3
Text mining of the figure suggests these Homo sapiens genes: TGFBR2, SMAD2, SMAD3, SMAD4, STAT3, SMAD7, FOXP3, RORC

Caption: Proposed mechanisms for IL-6-sustained hypofunctional Treg state in psychosis.We summarise mechanisms through which IL-6 might interfere with the immunosuppressive function of Tregs in psychosis (for references, see the main text). a) The IL-6 pro-inflammatory pathway, named trans-signalling, is formed by IL-6 bound to its naturally occurring soluble receptor (sIL-6). The IL-6/sIL-6 complex associates with two molecules of the transmembrane signal transducer glycoprotein (gp130), activating the JAK/STAT3 pathway. b) It has been shown that subpopulations of human Tregs that are hypofunctional to suppress inflammation and related cellular mediators express more gp130; this renders more plasticity to Tregs, turning them more prone to FoxP3 destabilisation upon IL-6/sIL6R biding and conversion to pathogenic T cells under inflammatory conditions. c) IL-6 trans-signalling upregulates the expression of SMAD7, a negative regulator of TGF-β signalling, which inhibits the expression of FoxP3 and the generation of functional Foxp3+ Tregs. d) Complete demethylation of the conserved non-coding sequence 2 (CNS2), a CpG-rich island in the FoxP3 locus (also known as Treg cell-specific demethylated region), is crucial to Treg stability and suppressive function. IL-6-STAT3 induces CNS-2 methylation, resulting in FoxP3 destabilisation. e) Hypofunctional Tregs are deficient in expressing molecules that are implicated in their functional capacity, such as CD25, TNFR2, GARP, CTLA-4, and the adenosine-producing ectoenzymes CD39 and CD73 (see also in the main text); adenosine is a potent anti-inflammatory molecule. The hypofunctional Treg state restrains the regulation of pro-inflammatory innate and adaptive forces. f) By inhibiting or destabilising FoxP3 expression, mechanisms c and d skew the T cell fate towards pathogenic T cells, triggering the expression of RORc, the Th17-transcriptional factor that is the polar opposite to FoxP3+ Treg differentiation. Such IL-6-induced FoxP3 destabilisation mechanisms are also likely relevant in naïve T cells, culminating in a self-sustaining state of mild peripheral immune activation with less generation of new competent Tregs. Figure adapted from.
